Organisms with evidence: Sinopodophyllum hexandrum
Source: PlantCyc 17.0

Reaction steps:
1. (-)-yatein + 2-oxoglutarate + dioxygen => (-)-deoxypodophyllotoxin + succinate + CO2 + H2O (EC 1.14.20.8)
   enzyme: (-)-deoxypodophyllotoxin synthase [Sinopodophyllum hexandrum], encoded by 2-ODD; evidence: PMID 26359402. Note: The 2-ODD gene of Sinopodophyllum hexandrum encodes the enzyme that catalyzes the closing of the central six-membered ring in the aryltetralin scaffold of podophyllotoxin. The gene was identified by looking for a 2-oxoglutarate-dependent dioxygenase-encoding genes whose expression is enhanced in wounded leaves with a similar expression pattern to other genes known to participate in podophyllotoxin biosynthesis. Since feeding studies suggested that (-)-yatein is the native substrate for ring closure, the candidate gene was introduced to Nicotiana benthamiana that was engineered to produce high levels of (-)-yatein. As expected, the compound was consumed in a 2-ODD–dependent fashion, and a computational comparison of metabolite extracts confirmed the accumulation of (-)-deoxypodophyllotoxin in tobacco leaves coexpressing 2-ODD. The gene was then cloned with a His6 tag and expressed in Escherichia coli, and the recombinant protein was purified and characterized. Incubation of 2-ODD with (-)-yatein in the presence of 2-oxoglutarate and Fe2+ yielded (-)-deoxypodophyllotoxin.
2. (-)-deoxypodophyllotoxin + dioxygen + a reduced [NADPH-hemoprotein reductase] => (-)-4'-demethyl-deoxypodophyllotoxin + formaldehyde + H2O + an oxidized [NADPH-hemoprotein reductase] (EC 1.14.13.M16)
   enzyme: (-)-deoxypodophyllotoxin oxidative demethylase [Sinopodophyllum hexandrum], encoded by CYP71BE54; evidence: PMID 26359402. Note: The discovery of the CYP71BE54 gene, encoding a demethylase, was a surprise. The researchers have found the enzymes upstream in what was considered to be a pathway for the production of podophyllotoxin, up to the formation of (-)-deoxypodophyllotoxin. They searched for potential genes encoding a cytochrome P450 enzyme that would catalyze the hydroxylation of the latter to podophyllotoxin. However, when the CYP71BE54 gene was introduced to Nicotiana benthamiana that was engineered to produce high levels of (-)-deoxypodophyllotoxin, the product that accompanied the disappearance of (-)-deoxypodophyllotoxin was a demethylated form, lacking the carbon at position O4' The gene was cloned and expressed in yeast. Despite poor expression, isolated CYP71BE54 microsomes accepted (-)-deoxypodophyllotoxin as a substrate in the presence of NADPH, and did not accept any other similar molecules. Even though the reaction products have not been carefully defined, the fact that the enzyme is a cytochrome P-450 and the reaction requires NADPH suggests the reaction shown here, which produces methanol.
3. (-)-4'-demethyl-deoxypodophyllotoxin + dioxygen + a reduced [NADPH-hemoprotein reductase] => (-)-4'-demethyl-epipodophyllotoxin + H2O + an oxidized [NADPH-hemoprotein reductase] (EC 1.14.14.132)
   enzyme: (-)-4'-desmethyl-deoxypodophyllotoxin hydroxylase [Sinopodophyllum hexandrum], encoded by CYP82D61; evidence: PMID 26359402, 1988106. Note: The CYP82D61 gene is one of several cytochrome P450-encoding genes whose expression is enhanced in wounded leaves with a similar expression pattern to other genes known to participate in podophyllotoxin biosynthesis. When the CYP71BE54 gene was introduced to Nicotiana benthamiana that was engineered to produce high levels of (-)-4'-demethyl-deoxypodophyllotoxin, it resulted in consumption of that compound and the appearance of (-)-4'-demethyl-epipodophyllotoxin. The product of this reaction is the direct precursor to etoposide, a potent anticancer drug that is currently made by chemical modification of podophyllotoxin. The enzyme can also accept (-)-deoxypodophyllotoxin, producing (-)-epipodophyllotoxin.

Genes (3): 2-ODD, CYP71BE54, CYP82D61

The pathway described above is: (-)-4'-demethyl-epipodophyllotoxin biosynthesis

Identifier: PWY-7749
Pathway class: Lignan Biosynthesis
Linked pathways: (-)-yatein -> yatein biosynthesis I
Expected taxonomic range: Magnoliopsida
References: PMID 26359402, 1988106

Summary:
Podophyllotoxin is a non-alkaloid toxin lignan extracted from the roots and rhizomes of Podophylloideae species. It is used without modifications as a topical treatment of external warts, including genital warts caused by some types of the human papillomavirus (HPV). However, its main importance comes from semisynthetic derivatives that are used in a variety of medical applications as purgative, vesicant, antirheumatic, antiviral, and antitumor agents. These derivatives include etoposide, teniposide and etopophos, which are used in various chemotherapies, including lung cancer, lymphomas, and genital tumors. These compounds induce DNA breakage through inhibition of topoisomerase II. Podophyllotoxin is produced from coniferyl alcohol via a complex pathway, which is described in MetaCyc in three parts - matairesinol biosynthesis, yatein biosynthesis I and (-)-4'-desmethyl-epipodophyllotoxin biosynthesis. While the upper portion of the pathway has been well understood since the 1990s, the lower part of the pathway was only discovered in 2015 [PMID 26359402]. To find the missing enzymes, the scientists looked for specific types of enzymes (methyltransferases, cytochrome P450 hydroxylases, oxoglutarate-dependent dioxygenases and polyphenol oxidases) by analyzing RNA sequencing data from the podophyllotoxin-producer Sinopodophyllum hexandrum, looking for genes that are highly expressed in rhizome, stem, and leaf tissues (the typical expression pattern of genes involved in podophyllotoxin biosynthesis) [PMID 26359402]. Candidate enzymes were tested initially by Agrobacterium-mediated transient expression in Nicotiana benthamiana. Combinatorial expression was accomplished by coinfiltrating multiple Agrobacterium strains, each harboring a different expression construct. Since the host did not produce sufficient amounts of the starting compound (-)-matairesinol, this compound was also infiltrated into leaves expressing the different constructs. Using this technique, the researchers were able to identify sixnew enzymatic steps and to synthesize (-)-yatein, (-)-deoxypodophyllotoxin and even (-)-4'-demethyl-epipodophyllotoxin, the etoposide aglycone, in the tobacco plant [PMID 26359402]. An enzyme that produces podophyllotoxin has not been discovered. The intermediate (-)-yatein is converted to (-)-deoxypodophyllotoxin by an oxoglutarate-dependent dioxygenase, which catalyzes the closing of the central six-membered ring in the aryltetralin scaffold. However, this compound (which could in theory be converted to podophyllotoxin in a single hydroxylation step) was found to be demethylated, and the subsequent hydroxylation is catalyzed by an enzyme with a different stereochemical preference, leading to the formation of (-)-4'-demethyl-epipodophyllotoxin [PMID 26359402]. While unexpected, this latter compound is the direct precursor to etoposide [PMID 1988106]. Thus, the discovery of the new enzymes opened up the possibility of recombinant biosynthesis of etoposide and its derivatives instead of the current semisynthetic process.
